A KEGG ortholog group

Functional classification
* KEGG Orthology (KO) > Brite Hierarchies > Protein families: signaling and cellular processes > Transporters
* Transporters > Solute carrier family (SLC) > SLC25: Mitochondrial carrier

The ortholog described above: solute carrier family 25 (mitochondrial folate transporter), member 32
KEGG ortholog K15115
Symbol: SLC25A32, MFT

Genes in model organisms
* Homo sapiens (human): SLC25A32
* Mus musculus (house mouse): Slc25a32
* Drosophila melanogaster (fruit fly): CG8026
* Caenorhabditis elegans (nematode): slc-25A32
* Saccharomyces cerevisiae (budding yeast): YEA6, YIA6, FLX1
* Arabidopsis thaliana (thale cress): NDT2, NDT1, FOLT1
* Rattus norvegicus (rat): Slc25a32
* Danio rerio (zebrafish): slc25a32a, slc25a32b
* Schizosaccharomyces pombe (fission yeast): flx1, yea6
* Oryza sativa japonica (Japanese rice): 4334018, 4338524, 9266735

Cross-references
* GO: 0008517 0051724 0015230
* TC: 2.A.29.10.1 2.A.29.10.2 2.A.29.10.3 2.A.29.10.5

References
* Titus SA and Moran RG. Retrovirally mediated complementation of the glyB phenotype. Cloning of a human gene encoding the carrier for entry of folates into mitochondria. J Biol Chem 275:36811-7 (2000) doi:10.1074/jbc.M005163200
